Caption: Metagenomic genes mapped to streptomycin biosynthetic pathway
Paper: Metagenomics revealing molecular profiling of community structure and metabolic pathways in natural hot springs of the Sikkim Himalaya. Nitish Sharma, et al. BMC Microbiol. 2020;20:246. PMC7418396, F4
Pathway figure: Metagenomic genes mapped to streptomycin biosynthetic pathway
